Organism: Leptospira interrogans serogroup Icterohaemorrhagiae serovar copenhageni (strain Fiocruz L1-130)

Sub-pathway: AMP from IMP
Step 1 of 2: Adenylosuccinate synthetase, gene purA (LIC_12565), UniProt Q72PA7, EC 6.3.4.4
  IMP + L-aspartate + GTP = N(6)-(1,2-dicarboxyethyl)-AMP + GDP + phosphate + 2 H(+) [RHEA:15753]
  Cofactors: Mg(2+)
  Location: Cytoplasm
  Function: Plays an important role in the de novo pathway of purine nucleotide biosynthesis. Catalyzes the first committed step in the biosynthesis of AMP from IMP.
  Evidence for the pathway: by sequence model

Pathway: AMP biosynthesis via de novo pathway (purine metabolism) in Leptospira interrogans serogroup Icterohaemorrhagiae serovar copenhageni (strain Fiocruz L1-130).
